A KEGG ortholog group

[Reactions catalysed]
  beta-Alanine + 2-Oxoglutarate <=> 3-Oxopropanoate + L-Glutamate (R00908)
  4-Aminobutanoate + 2-Oxoglutarate <=> Succinate semialdehyde + L-Glutamate (R01648)

[Pathways]
  Alanine, aspartate and glutamate metabolism (map00250)
  beta-Alanine metabolism (map00410)
  Propanoate metabolism (map00640)
  Butanoate metabolism (map00650)
  Metabolic pathways (map01100)
  Microbial metabolism in diverse environments (map01120)

[Modules]
  GABA (gamma-Aminobutyrate) shunt (M00027)

[Functional classification]
  KEGG Orthology (KO) > Brite Hierarchies > Protein families: metabolism > Amino acid related enzymes
  Enzymes > 2. Transferases > 2.6  Transferring nitrogenous groups > 2.6.1  Transaminases > 2.6.1.19  4-aminobutyrate---2-oxoglutarate transaminase
  Amino acid related enzymes > Aminotransferase (transaminase) > Class III

This ortholog is 4-aminobutyrate aminotransferase.
KEGG ortholog K00823
Symbol: puuE
EC: 2.6.1.19

[Genes in model organisms]
  Escherichia coli K-12 MG1655: puuE

[Cross-references]
  COG: COG0160 COG4992
  GO: 0003867

[References]
  Kurihara S et al. A novel putrescine utilization pathway involves gamma-glutamylated intermediates of Escherichia coli K-12. J Biol Chem 280:4602-8 (2005) doi:10.1074/jbc.M411114200
